Organism: Homo sapiens
Source: UniProt family, family

Members (4):
1. CHKA, CHKB, ETNK1, ETNK2

Category: Choline/ethanolamine kinase